MNXR157443: Ferrypyoverdine dissociation reduction Pputida specific

Reaction: 2 Ferrypyoverdine P putida KT2440 specific + pyrroloquinoline quinol = 2 Pyoverdine P putida specific + 2 Fe(2+) + pyrroloquinoline quinone
Not balanced or not checked.
Compounds:
- Ferrypyoverdine P putida KT2440 specific (MNXM1092973; biggM:fe3pyovd_kt)
- pyrroloquinoline quinol (MNXM765; chebi:77660), C14H4N2O8, charge -4, SMILES O=C([O-])C1=CC2=C(O)C([O-])=C3N=C(C(=O)[O-])C=C(C(=O)[O-])C3=C2N1
- Pyoverdine P putida specific (MNXM1094078; biggM:pyovd_kt)
- Fe(2+) (MNXM1370983; chebi:29033), Fe, charge 2, SMILES [Fe+2]
- pyrroloquinoline quinone (MNXM601; chebi:58442), C14H3N2O8, charge -3, SMILES O=C([O-])C1=CC2=C(N1)C1=C(N=C(C(=O)[O-])C=C1C(=O)[O-])C(=O)C2=O

The same reaction in each source database:
- BiGG FE3PYOVDDR2 (Ferrypyoverdine dissociation reduction Pputida specific): 2 Fe2+ mitochondria + 2 H+ + Pyrroloquinoline-quinone + 2 Pyoverdine  P putida specific = 2 Ferrypyoverdine  P putida KT2440 specific + Reduced pyrroloquinoline-quinone
